Module: Staurosporine biosynthesis, tryptophan => staurosporine
KEGG module M00805
Type: Pathway module

Reaction steps:
(1) L-Tryptophan => IPA imine. L-Tryptophan + Oxygen <=> IPA imine + Hydrogen peroxide (R11119, EC 1.4.3.-); catalysed by tryptophan oxidase StaO (staO, K20075).
(2) IPA imine => Chromopyrrolate. 2 IPA imine <=> Chromopyrrolate (R11120); catalysed by chromopyrrolic acid synthase (staD, K20076).
(3) Chromopyrrolate => K-252c. Chromopyrrolate + 2 Oxygen + 2 NADH + 3 H+ <=> K-252c + 2 CO2 + 3 H2O + 2 NAD+ (R11121, EC 1.13.12.-); catalysed by flavin-dependent monooxygenase StaC (staC, K20077), cytochrome P450 StaP (staP, K20078).
(4) K-252c => Holyrine A. K-252c + dTDP-L-ristosamine <=> Holyrine A + dTDP (R11122, EC 2.4.-.-); catalysed by N-glycosyltransferase StaG (staG, K20079).
(5) Holyrine A => O-Demethyl-N-demethyl-staurosporine. Holyrine A <=> O-Demethyl-N-demethyl-staurosporine (R11123); catalysed by cytochrome P450 StaN (staN, K20080).
(6) O-Demethyl-N-demethyl-staurosporine => 3'-Demethylstaurosporine. O-Demethyl-N-demethyl-staurosporine <=> 3'-Demethylstaurosporine (R11129); catalysed by N-methyltransferase StaMA (staMA, K20081).
(7) 3'-Demethylstaurosporine => Staurosporine. S-Adenosyl-L-methionine + 3'-Demethylstaurosporine <=> S-Adenosyl-L-homocysteine + Staurosporine (R05757, EC 2.1.1.139); catalysed by O-methyltransferase StaMB (staMB, K20082).

Required orthologs, block by block:
(1) tryptophan oxidase StaO (staO, K20075)
(2) chromopyrrolic acid synthase (staD, K20076)
(3) complex of flavin-dependent monooxygenase StaC (staC, K20077) + cytochrome P450 StaP (staP, K20078)
(4) N-glycosyltransferase StaG (staG, K20079)
(5) cytochrome P450 StaN (staN, K20080)
(6) N-methyltransferase StaMA (staMA, K20081)
(7) O-methyltransferase StaMB (staMB, K20082)

Logical definition:
K20075 K20076 K20077+K20078 K20079 K20080 K20081 K20082

Pathways:
* Staurosporine biosynthesis (map00404)
* Metabolic pathways (map01100)
* Biosynthesis of secondary metabolites (map01110)
